Pathway: L-tryptophan biosynthesis
Organism: Psychrobacter cryohalolentis (strain ATCC BAA-1226 / DSM 17306 / VKM B-2378 / K5)

Class: Amino-acid biosynthesis

Sub-pathway: L-tryptophan from chorismate
Step 5 of 5: Tryptophan synthase alpha chain, gene trpA (Pcryo_0468), UniProt Q1QDK2, EC 4.2.1.20
  (1S,2R)-1-C-(indol-3-yl)glycerol 3-phosphate + L-serine = D-glyceraldehyde 3-phosphate + L-tryptophan + H2O [RHEA:10532]
  Function: The alpha subunit is responsible for the aldol cleavage of indoleglycerol phosphate to indole and glyceraldehyde 3-phosphate.
  Evidence for the pathway: by sequence model
